cxcl11.1 (ZFIN:ZDB-GENE-070907-2)
GO-CAM causal activity model. Organism: Danio rerio.

Annotated activities:
- cxcl11.1 has chemoattractant activity [direct assay: PMID 25573892]